HPR, hydroxypyruvate reductase (Arabidopsis thaliana)
=====================================================

Lipid-related gene in the LIPID MAPS Proteome Database (LMP010410). Gene ID 843129. UniProt Q9C9W5.

Synonyms: ATHPR1; HPR; hydroxypyruvate reductase
Alternate names: hydroxypyruvate reductase
EC Number: 1.1.1.29
Summary: Encodes hydroxypyruvate reductase.
Domains: D-isomer specific 2-hydroxyacid dehydrogenase, NAD-binding domain; D-isomer specific 2-hydroxyacid dehydrogenase, NAD-binding domain conserved site 1; D-isomer specific 2-hydroxyacid dehydrogenase, catalytic domain; NAD(P)-binding domain